Transport (pathway) (part 8 of 10)

ModelSEED model template for microbial. Each reaction is followed by the functional roles that bring it into a model.

Mannosylfructose [outside] <=> Mannosylfructose [inside] (rxn29390; gapfilling)
alpha-D-fructofuranose [outside] <=> alpha-D-fructofuranose [inside] (rxn29391; gapfilling)
Fructose(pyranose) [outside] <=> Fructose(pyranose) [inside] (rxn29392; gapfilling)
beta-D-fructopyranose [outside] <=> beta-D-fructopyranose [inside] (rxn29393; gapfilling)
alpha-L-fructopyranose [outside] <=> alpha-L-fructopyranose [inside] (rxn29394; gapfilling)
beta-L-fructopyranose [outside] <=> beta-L-fructopyranose [inside] (rxn29395; gapfilling)
alpha-L-fructofuranose [outside] <=> alpha-L-fructofuranose [inside] (rxn29396; gapfilling)
beta-L-fructofuranose [outside] <=> beta-L-fructofuranose [inside] (rxn29397; gapfilling)
Neuraminic acid [outside] <=> Neuraminic acid [inside] (rxn29398; gapfilling)
beta-D-Galactosyl-(1->4)-L-rhamnose [outside] <=> beta-D-Galactosyl-(1->4)-L-rhamnose [inside] (rxn29399; gapfilling)
beta-L-mannose [outside] <=> beta-L-mannose [inside] (rxn29400; gapfilling)
alpha-L-mannose [outside] <=> alpha-L-mannose [inside] (rxn29401; gapfilling)
Brachiose [outside] <=> Brachiose [inside] (rxn29402; gapfilling)
maltose-6-phosphate [outside] <=> maltose-6-phosphate [inside] (rxn29403; gapfilling)
D-Glucosyl-D-mannose [outside] <=> D-Glucosyl-D-mannose [inside] (rxn29404; gapfilling)
alpha-D-Lyxose [outside] <=> alpha-D-Lyxose [inside] (rxn29405; gapfilling)
D-Lyxitol [outside] <=> D-Lyxitol [inside] (rxn29406; gapfilling)
Lactulose [outside] <=> Lactulose [inside] (rxn29407; gapfilling)
D-Iditol [outside] <=> D-Iditol [inside] (rxn29408; gapfilling)
Gentiobiose [outside] <=> Gentiobiose [inside] (rxn29410; gapfilling)
L-Glucose [outside] <=> L-Glucose [inside] (rxn29411; gapfilling)
D-Mannosamine [outside] <=> D-Mannosamine [inside] (rxn29413; gapfilling)
Betadex [outside] <=> Betadex [inside] (rxn29414; gapfilling)
a-cyclodextrin [outside] <=> a-cyclodextrin [inside] (rxn29415; gapfilling)
cyclooctaamylose [outside] <=> cyclooctaamylose [inside] (rxn29416; gapfilling)
3-O-b-D-galactopyranosyl-D-arabinose [outside] <=> 3-O-b-D-galactopyranosyl-D-arabinose [inside] (rxn29417; gapfilling)
6-O-alpha-D-galactopyranosyl-D-gluconic acid [outside] <=> 6-O-alpha-D-galactopyranosyl-D-gluconic acid [inside] (rxn29418; gapfilling)
Sucralose [outside] <=> Sucralose [inside] (rxn29419; gapfilling)
2-Deoxy-D-galactose [outside] <=> 2-Deoxy-D-galactose [inside] (rxn29420; gapfilling)
L-ribose [outside] <=> L-ribose [inside] (rxn29421; gapfilling)
1-O-beta-D-glucopyranosyl-D-mannitol [outside] <=> 1-O-beta-D-glucopyranosyl-D-mannitol [inside] (rxn29422; gapfilling)
O-alpha-D-galactopyranosyl-(1->6)-O-alpha-D-galactopyranosyl-(1->2)-4-O-methyl-chiro-inositol [outside] <=> O-alpha-D-galactopyranosyl-(1->6)-O-alpha-D-galactopyranosyl-(1->2)-4-O-methyl-chiro-inositol [inside] (rxn29424; gapfilling)
Manninotriose [outside] <=> Manninotriose [inside] (rxn29427; gapfilling)
O-alpha-D-galactopyranosyl-(1->6)-O-alpha-D-galactopyranosyl-(1->2)-1D-chiro-inositol [outside] <=> O-alpha-D-galactopyranosyl-(1->6)-O-alpha-D-galactopyranosyl-(1->2)-1D-chiro-inositol [inside] (rxn29428; gapfilling)
fagopyritol B3 [outside] <=> fagopyritol B3 [inside] (rxn29429; gapfilling)
O-alpha-D-galactopyranosyl-(1->6)-O-alpha-D-galactopyranosyl-(1->3)-1D-chiro-inositol [outside] <=> O-alpha-D-galactopyranosyl-(1->6)-O-alpha-D-galactopyranosyl-(1->3)-1D-chiro-inositol [inside] (rxn29430; gapfilling)
O-alpha-D-galactopyranosyl-(1->6)-O-alpha-D-galactopyranosyl-(1->6)-O-alpha-D-galactopyranosyl-(1->3)-1D-chiro-inositol [outside] <=> O-alpha-D-galactopyranosyl-(1->6)-O-alpha-D-galactopyranosyl-(1->6)-O-alpha-D-galactopyranosyl-(1->3)-1D-chiro-inositol [inside] (rxn29431; gapfilling)
3,6-anhydrogalactofuranose [outside] <=> 3,6-anhydrogalactofuranose [inside] (rxn29432; gapfilling)
agarotetraose [outside] <=> agarotetraose [inside] (rxn29433; gapfilling)
beta-D-apiofuranosyl-(1->6)-D-glucose [outside] <=> beta-D-apiofuranosyl-(1->6)-D-glucose [inside] (rxn29434; gapfilling)
L-sorbosone 1,4-lactone [outside] <=> L-sorbosone 1,4-lactone [inside] (rxn29435; gapfilling)
L-sorbosone 2,6-lactone [outside] <=> L-sorbosone 2,6-lactone [inside] (rxn29436; gapfilling)
D-perosamine [outside] <=> D-perosamine [inside] (rxn29437; gapfilling)
Colitose [outside] <=> Colitose [inside] (rxn29438; gapfilling)
Abequose [outside] <=> Abequose [inside] (rxn29439; gapfilling)
tyvelose [outside] <=> tyvelose [inside] (rxn29440; gapfilling)
3,6-dideoxy-L-arabino-hexose [outside] <=> 3,6-dideoxy-L-arabino-hexose [inside] (rxn29441; gapfilling)
(3,6-dideoxy-4-C-(1-hydroxyethyl)-D-xylo-hexose [outside] <=> (3,6-dideoxy-4-C-(1-hydroxyethyl)-D-xylo-hexose [inside] (rxn29442; gapfilling)
3,6-dideoxy-D-ribo-hexose [outside] <=> 3,6-dideoxy-D-ribo-hexose [inside] (rxn29444; gapfilling)
alpha-D-Galp2,6S2-(1->3)-beta-D-Galp2S-(1->4)-alpha-D-Galp2,6S2-(1->3)-D-Galp2S [outside] <=> alpha-D-Galp2,6S2-(1->3)-beta-D-Galp2S-(1->4)-alpha-D-Galp2,6S2-(1->3)-D-Galp2S [inside] (rxn29445; gapfilling)
1,5-Anhydro-D-mannitol [outside] <=> 1,5-Anhydro-D-mannitol [inside] (rxn29446; gapfilling)
6,6-kestotetraose [outside] <=> 6,6-kestotetraose [inside] (rxn29447; gapfilling)
Glcp-alpha-octyl [outside] <=> Glcp-alpha-octyl [inside] (rxn29448; gapfilling)
Galf-beta-1,6-Glcp-alpha-octyl [outside] <=> Galf-beta-1,6-Glcp-alpha-octyl [inside] (rxn29449; gapfilling)
Manp-alpha-octyl [outside] <=> Manp-alpha-octyl [inside] (rxn29450; gapfilling)
Galp-alpha-octyl [outside] <=> Galp-alpha-octyl [inside] (rxn29451; gapfilling)
GlcNAcp-alpha-octyl [outside] <=> GlcNAcp-alpha-octyl [inside] (rxn29452; gapfilling)
beta-L-fucopyranose [outside] <=> beta-L-fucopyranose [inside] (rxn29453; gapfilling)
beta-L-Rhamnose [outside] <=> beta-L-Rhamnose [inside] (rxn29454; gapfilling)
L-rhamnitol [outside] <=> L-rhamnitol [inside] (rxn29455; gapfilling)
tetraacyldisaccharide-4-phosphate [outside] <=> tetraacyldisaccharide-4-phosphate [inside] (rxn29457; gapfilling)
beta-D-galactopyranoside, 1-methylethyl [outside] <=> beta-D-galactopyranoside, 1-methylethyl [inside] (rxn29458; gapfilling)
2-deoxy-2-fluoro-beta-D-galactopyranosyl fluoride [outside] <=> 2-deoxy-2-fluoro-beta-D-galactopyranosyl fluoride [inside] (rxn29459; gapfilling)
2-aminogalactopyranose [outside] <=> 2-aminogalactopyranose [inside] (rxn29460; gapfilling)
1,5-anhydro-2-deoxy-D-lyxo-hex-1-enitol [outside] <=> 1,5-anhydro-2-deoxy-D-lyxo-hex-1-enitol [inside] (rxn29461; gapfilling)
L-Gulose [outside] <=> L-Gulose [inside] (rxn29462; gapfilling)
D-Erythrulose [outside] <=> D-Erythrulose [inside] (rxn29463; gapfilling)
alpha-D-talose [outside] <=> alpha-D-talose [inside] (rxn29464; gapfilling)
Phycite [outside] <=> Phycite [inside] (rxn29465; gapfilling)
D-Erythrose [outside] <=> D-Erythrose [inside] (rxn29466; gapfilling)
L-Erythrulose [outside] <=> L-Erythrulose [inside] (rxn29467; gapfilling)
D-Chondrosamine [outside] <=> D-Chondrosamine [inside] (rxn29469; gapfilling)
D-Gulose [outside] <=> D-Gulose [inside] (rxn29470; gapfilling)
D-Idose [outside] <=> D-Idose [inside] (rxn29471; gapfilling)
L-Fuculose [outside] <=> L-Fuculose [inside] (rxn29474; gapfilling)
beta-L-lyxopyranose [outside] <=> beta-L-lyxopyranose [inside] (rxn29475; gapfilling)
L-Ribulose [outside] <=> L-Ribulose [inside] (rxn29476; gapfilling)
L-Sorbosone [outside] <=> L-Sorbosone [inside] (rxn29477; gapfilling)
C11476 [outside] <=> C11476 [inside] (rxn29478; gapfilling)
linear alpha-glucan [outside] <=> linear alpha-glucan [inside] (rxn29480; gapfilling)
D-Lyxose [outside] <=> D-Lyxose [inside] (rxn29481; gapfilling)
N-acetyl-beta-D-mannosamine [outside] <=> N-acetyl-beta-D-mannosamine [inside] (rxn29482; gapfilling)
D-Psicose [outside] <=> D-Psicose [inside] (rxn29484; gapfilling)
alpha-L-Rhamnose [outside] <=> alpha-L-Rhamnose [inside] (rxn29485; gapfilling)
L-Rhamnulose [outside] <=> L-Rhamnulose [inside] (rxn29486; gapfilling)
Ribitol [outside] <=> Ribitol [inside] (rxn29487; gapfilling)
D-erythro-pentulose [outside] <=> D-erythro-pentulose [inside] (rxn29488; gapfilling)
Volemulose [outside] <=> Volemulose [inside] (rxn29489; gapfilling)
D-Tagatose [outside] <=> D-Tagatose [inside] (rxn29490; gapfilling)
butane, 2,3,4-trihydroxy-, (R*,S*)- [outside] <=> butane, 2,3,4-trihydroxy-, (R*,S*)- [inside] (rxn29491; gapfilling)
H+ [inside] + Antibiotics [outside] <=> H+ [outside] + Antibiotics [inside] (rxn29492; gapfilling)
H+ [outside] + an alcohol group [outside] <=> H+ [inside] + an alcohol group [inside] (rxn29495; gapfilling)
Groups [outside] <=> Groups [inside] (rxn29497; gapfilling)
H2O [inside] + ATP [inside] + an alcohol group [outside] <=> ADP [inside] + Phosphate [inside] + H+ [inside] + an alcohol group [inside] (rxn29530; gapfilling)
Cu [outside] <=> Cu [inside] (rxn29531; gapfilling)
H+ [outside] + Sugar [outside] <=> H+ [inside] + Sugar [inside] (rxn29532; gapfilling)
H+ [outside] + Deoxynojirimycin [outside] <=> H+ [inside] + Deoxynojirimycin [inside] (rxn29533; gapfilling)
H+ [outside] + 1-deoxyxylonojirimycin [outside] <=> H+ [inside] + 1-deoxyxylonojirimycin [inside] (rxn29534; gapfilling)
H+ [outside] + 4-amino-4-deoxy-L-arabinose [outside] <=> H+ [inside] + 4-amino-4-deoxy-L-arabinose [inside] (rxn29536; gapfilling)
H+ [outside] + Levan n [outside] <=> H+ [inside] + Levan n [inside] (rxn29537; gapfilling)
H+ [outside] + 6G-kestotriose [outside] <=> H+ [inside] + 6G-kestotriose [inside] (rxn29538; gapfilling)
H+ [outside] + allolactose [outside] <=> H+ [inside] + allolactose [inside] (rxn29539; gapfilling)
H+ [outside] + alpha-D-Galactose [outside] <=> H+ [inside] + alpha-D-Galactose [inside] (rxn29540; gapfilling)
H+ [outside] + alpha-D-Glucose [outside] <=> H+ [inside] + alpha-D-Glucose [inside] (rxn29541; gapfilling)
H+ [outside] + alpha-Maltose [outside] <=> H+ [inside] + alpha-Maltose [inside] (rxn29542; gapfilling)
H+ [outside] + D-Altrose [outside] <=> H+ [inside] + D-Altrose [inside] (rxn29543; gapfilling)
H+ [outside] + D-Apiose [outside] <=> H+ [inside] + D-Apiose [inside] (rxn29544; gapfilling)
H+ [outside] + beta-D-Fructose [outside] <=> H+ [inside] + beta-D-Fructose [inside] (rxn29546; gapfilling)
H+ [outside] + beta-L-arabinopyranose [outside] <=> H+ [inside] + beta-L-arabinopyranose [inside] (rxn29547; gapfilling)
H+ [outside] + 1,6-kestotetraose [outside] <=> H+ [inside] + 1,6-kestotetraose [inside] (rxn29548; gapfilling)
H+ [outside] + beta-Cellobiose [outside] <=> H+ [inside] + beta-Cellobiose [inside] (rxn29549; gapfilling)
H+ [outside] + Cellotriose [outside] <=> H+ [inside] + Cellotriose [inside] (rxn29550; gapfilling)
H+ [outside] + Chitobiose [outside] <=> H+ [inside] + Chitobiose [inside] (rxn29551; gapfilling)
H+ [outside] + Kanosamine [outside] <=> H+ [inside] + Kanosamine [inside] (rxn29552; gapfilling)
H+ [outside] + (1,6)-beta-galactobiose [outside] <=> H+ [inside] + (1,6)-beta-galactobiose [inside] (rxn29554; gapfilling)
H+ [outside] + trigalacturonate [outside] <=> H+ [inside] + trigalacturonate [inside] (rxn29555; gapfilling)
H+ [outside] + UDP-2,3-diacetamido-2,3-dideoxy-alpha-D-glucuronate [outside] <=> H+ [inside] + UDP-2,3-diacetamido-2,3-dideoxy-alpha-D-glucuronate [inside] (rxn29556; gapfilling)
H+ [outside] + UDP-2,3-diacetamido-2,3-dideoxy-alpha-D-mannuronate [outside] <=> H+ [inside] + UDP-2,3-diacetamido-2,3-dideoxy-alpha-D-mannuronate [inside] (rxn29557; gapfilling)
H+ [outside] + alpha-L-fucopyranose [outside] <=> H+ [inside] + alpha-L-fucopyranose [inside] (rxn29558; gapfilling)
H+ [outside] + alpha-D-Aldosyl beta-D-fructoside [outside] <=> H+ [inside] + alpha-D-Aldosyl beta-D-fructoside [inside] (rxn29559; gapfilling)
H+ [outside] + alpha-D-Gal-(1->3)-alpha-D-Gal-(1->2)-beta-D-Fru [outside] <=> H+ [inside] + alpha-D-Gal-(1->3)-alpha-D-Gal-(1->2)-beta-D-Fru [inside] (rxn29561; gapfilling)
H+ [outside] + Mannosylfructose 6-phosphate [outside] <=> H+ [inside] + Mannosylfructose 6-phosphate [inside] (rxn29562; gapfilling)
H+ [outside] + Mannosylfructose [outside] <=> H+ [inside] + Mannosylfructose [inside] (rxn29563; gapfilling)
H+ [outside] + alpha-D-fructofuranose [outside] <=> H+ [inside] + alpha-D-fructofuranose [inside] (rxn29564; gapfilling)
H+ [outside] + Fructose(pyranose) [outside] <=> H+ [inside] + Fructose(pyranose) [inside] (rxn29565; gapfilling)
H+ [outside] + beta-D-fructopyranose [outside] <=> H+ [inside] + beta-D-fructopyranose [inside] (rxn29566; gapfilling)
H+ [outside] + alpha-L-fructopyranose [outside] <=> H+ [inside] + alpha-L-fructopyranose [inside] (rxn29567; gapfilling)
H+ [outside] + beta-L-fructopyranose [outside] <=> H+ [inside] + beta-L-fructopyranose [inside] (rxn29568; gapfilling)
H+ [outside] + alpha-L-fructofuranose [outside] <=> H+ [inside] + alpha-L-fructofuranose [inside] (rxn29569; gapfilling)
H+ [outside] + beta-L-fructofuranose [outside] <=> H+ [inside] + beta-L-fructofuranose [inside] (rxn29570; gapfilling)
H+ [outside] + Neuraminic acid [outside] <=> H+ [inside] + Neuraminic acid [inside] (rxn29571; gapfilling)
H+ [outside] + beta-D-Galactosyl-(1->4)-L-rhamnose [outside] <=> H+ [inside] + beta-D-Galactosyl-(1->4)-L-rhamnose [inside] (rxn29572; gapfilling)
H+ [outside] + beta-L-mannose [outside] <=> H+ [inside] + beta-L-mannose [inside] (rxn29573; gapfilling)
H+ [outside] + alpha-L-mannose [outside] <=> H+ [inside] + alpha-L-mannose [inside] (rxn29574; gapfilling)
H+ [outside] + Brachiose [outside] <=> H+ [inside] + Brachiose [inside] (rxn29575; gapfilling)
H+ [outside] + maltose-6-phosphate [outside] <=> H+ [inside] + maltose-6-phosphate [inside] (rxn29576; gapfilling)
H+ [outside] + D-Glucosyl-D-mannose [outside] <=> H+ [inside] + D-Glucosyl-D-mannose [inside] (rxn29577; gapfilling)
H+ [outside] + alpha-D-Lyxose [outside] <=> H+ [inside] + alpha-D-Lyxose [inside] (rxn29578; gapfilling)
H+ [outside] + 6G,6-kestotetraose [outside] <=> H+ [inside] + 6G,6-kestotetraose [inside] (rxn29579; gapfilling)
H+ [outside] + D-Iditol [outside] <=> H+ [inside] + D-Iditol [inside] (rxn29580; gapfilling)
H+ [outside] + L-Glucose [outside] <=> H+ [inside] + L-Glucose [inside] (rxn29581; gapfilling)
H+ [outside] + L-Iditol [outside] <=> H+ [inside] + L-Iditol [inside] (rxn29582; gapfilling)
H+ [outside] + Betadex [outside] <=> H+ [inside] + Betadex [inside] (rxn29583; gapfilling)
H+ [outside] + a-cyclodextrin [outside] <=> H+ [inside] + a-cyclodextrin [inside] (rxn29584; gapfilling)
H+ [outside] + cyclooctaamylose [outside] <=> H+ [inside] + cyclooctaamylose [inside] (rxn29585; gapfilling)
H+ [outside] + 3-O-b-D-galactopyranosyl-D-arabinose [outside] <=> H+ [inside] + 3-O-b-D-galactopyranosyl-D-arabinose [inside] (rxn29586; gapfilling)
H+ [outside] + 6-O-alpha-D-galactopyranosyl-D-gluconic acid [outside] <=> H+ [inside] + 6-O-alpha-D-galactopyranosyl-D-gluconic acid [inside] (rxn29587; gapfilling)
H+ [outside] + Sucralose [outside] <=> H+ [inside] + Sucralose [inside] (rxn29588; gapfilling)
H+ [outside] + 2-Deoxy-D-galactose [outside] <=> H+ [inside] + 2-Deoxy-D-galactose [inside] (rxn29589; gapfilling)
H+ [outside] + L-ribose [outside] <=> H+ [inside] + L-ribose [inside] (rxn29590; gapfilling)
H+ [outside] + 1-O-beta-D-glucopyranosyl-D-mannitol [outside] <=> H+ [inside] + 1-O-beta-D-glucopyranosyl-D-mannitol [inside] (rxn29591; gapfilling)
H+ [outside] + O-alpha-D-galactopyranosyl-(1->6)-O-alpha-D-galactopyranosyl-(1->2)-4-O-methyl-chiro-inositol [outside] <=> H+ [inside] + O-alpha-D-galactopyranosyl-(1->6)-O-alpha-D-galactopyranosyl-(1->2)-4-O-methyl-chiro-inositol [inside] (rxn29593; gapfilling)
H+ [outside] + Manninotriose [outside] <=> H+ [inside] + Manninotriose [inside] (rxn29596; gapfilling)
H+ [outside] + O-alpha-D-galactopyranosyl-(1->6)-O-alpha-D-galactopyranosyl-(1->2)-1D-chiro-inositol [outside] <=> H+ [inside] + O-alpha-D-galactopyranosyl-(1->6)-O-alpha-D-galactopyranosyl-(1->2)-1D-chiro-inositol [inside] (rxn29597; gapfilling)
H+ [outside] + fagopyritol B3 [outside] <=> H+ [inside] + fagopyritol B3 [inside] (rxn29598; gapfilling)
H+ [outside] + O-alpha-D-galactopyranosyl-(1->6)-O-alpha-D-galactopyranosyl-(1->3)-1D-chiro-inositol [outside] <=> H+ [inside] + O-alpha-D-galactopyranosyl-(1->6)-O-alpha-D-galactopyranosyl-(1->3)-1D-chiro-inositol [inside] (rxn29599; gapfilling)
H+ [outside] + O-alpha-D-galactopyranosyl-(1->6)-O-alpha-D-galactopyranosyl-(1->6)-O-alpha-D-galactopyranosyl-(1->3)-1D-chiro-inositol [outside] <=> H+ [inside] + O-alpha-D-galactopyranosyl-(1->6)-O-alpha-D-galactopyranosyl-(1->6)-O-alpha-D-galactopyranosyl-(1->3)-1D-chiro-inositol [inside] (rxn29600; gapfilling)
H+ [outside] + 3,6-anhydrogalactofuranose [outside] <=> H+ [inside] + 3,6-anhydrogalactofuranose [inside] (rxn29601; gapfilling)
H+ [outside] + agarotetraose [outside] <=> H+ [inside] + agarotetraose [inside] (rxn29602; gapfilling)
H+ [outside] + beta-D-apiofuranosyl-(1->6)-D-glucose [outside] <=> H+ [inside] + beta-D-apiofuranosyl-(1->6)-D-glucose [inside] (rxn29603; gapfilling)
H+ [outside] + L-sorbosone 1,4-lactone [outside] <=> H+ [inside] + L-sorbosone 1,4-lactone [inside] (rxn29604; gapfilling)
H+ [outside] + L-sorbosone 2,6-lactone [outside] <=> H+ [inside] + L-sorbosone 2,6-lactone [inside] (rxn29605; gapfilling)
H+ [outside] + D-perosamine [outside] <=> H+ [inside] + D-perosamine [inside] (rxn29606; gapfilling)
H+ [outside] + Colitose [outside] <=> H+ [inside] + Colitose [inside] (rxn29607; gapfilling)
H+ [outside] + Abequose [outside] <=> H+ [inside] + Abequose [inside] (rxn29608; gapfilling)
H+ [outside] + tyvelose [outside] <=> H+ [inside] + tyvelose [inside] (rxn29609; gapfilling)
H+ [outside] + 3,6-dideoxy-L-arabino-hexose [outside] <=> H+ [inside] + 3,6-dideoxy-L-arabino-hexose [inside] (rxn29610; gapfilling)
H+ [outside] + (3,6-dideoxy-4-C-(1-hydroxyethyl)-D-xylo-hexose [outside] <=> H+ [inside] + (3,6-dideoxy-4-C-(1-hydroxyethyl)-D-xylo-hexose [inside] (rxn29611; gapfilling)
H+ [outside] + 3,6-dideoxy-D-ribo-hexose [outside] <=> H+ [inside] + 3,6-dideoxy-D-ribo-hexose [inside] (rxn29613; gapfilling)
H+ [outside] + alpha-D-Galp2,6S2-(1->3)-beta-D-Galp2S-(1->4)-alpha-D-Galp2,6S2-(1->3)-D-Galp2S [outside] <=> H+ [inside] + alpha-D-Galp2,6S2-(1->3)-beta-D-Galp2S-(1->4)-alpha-D-Galp2,6S2-(1->3)-D-Galp2S [inside] (rxn29614; gapfilling)
H+ [outside] + 1,5-Anhydro-D-mannitol [outside] <=> H+ [inside] + 1,5-Anhydro-D-mannitol [inside] (rxn29615; gapfilling)
H+ [outside] + 6,6-kestotetraose [outside] <=> H+ [inside] + 6,6-kestotetraose [inside] (rxn29616; gapfilling)
H+ [outside] + Sorbose [outside] <=> H+ [inside] + Sorbose [inside] (rxn29617; gapfilling)
H+ [outside] + Glcp-alpha-octyl [outside] <=> H+ [inside] + Glcp-alpha-octyl [inside] (rxn29618; gapfilling)
H+ [outside] + Galf-beta-1,6-Glcp-alpha-octyl [outside] <=> H+ [inside] + Galf-beta-1,6-Glcp-alpha-octyl [inside] (rxn29619; gapfilling)
H+ [outside] + Manp-alpha-octyl [outside] <=> H+ [inside] + Manp-alpha-octyl [inside] (rxn29620; gapfilling)
H+ [outside] + Galp-alpha-octyl [outside] <=> H+ [inside] + Galp-alpha-octyl [inside] (rxn29621; gapfilling)
H+ [outside] + GlcNAcp-alpha-octyl [outside] <=> H+ [inside] + GlcNAcp-alpha-octyl [inside] (rxn29622; gapfilling)
H+ [outside] + beta-L-fucopyranose [outside] <=> H+ [inside] + beta-L-fucopyranose [inside] (rxn29623; gapfilling)
H+ [outside] + beta-D-Ribofuranose [outside] <=> H+ [inside] + beta-D-Ribofuranose [inside] (rxn29624; gapfilling)
H+ [outside] + Ribose [outside] <=> H+ [inside] + Ribose [inside] (rxn29625; gapfilling)
H+ [outside] + beta-L-Rhamnose [outside] <=> H+ [inside] + beta-L-Rhamnose [inside] (rxn29626; gapfilling)
H+ [outside] + L-rhamnitol [outside] <=> H+ [inside] + L-rhamnitol [inside] (rxn29627; gapfilling)
H+ [outside] + tetraacyldisaccharide-4-phosphate [outside] <=> H+ [inside] + tetraacyldisaccharide-4-phosphate [inside] (rxn29629; gapfilling)
H+ [outside] + beta-D-galactopyranoside, 1-methylethyl [outside] <=> H+ [inside] + beta-D-galactopyranoside, 1-methylethyl [inside] (rxn29630; gapfilling)
H+ [outside] + 2-deoxy-2-fluoro-beta-D-galactopyranosyl fluoride [outside] <=> H+ [inside] + 2-deoxy-2-fluoro-beta-D-galactopyranosyl fluoride [inside] (rxn29631; gapfilling)
H+ [outside] + 2-aminogalactopyranose [outside] <=> H+ [inside] + 2-aminogalactopyranose [inside] (rxn29632; gapfilling)
H+ [outside] + 1,5-anhydro-2-deoxy-D-lyxo-hex-1-enitol [outside] <=> H+ [inside] + 1,5-anhydro-2-deoxy-D-lyxo-hex-1-enitol [inside] (rxn29633; gapfilling)
H+ [outside] + L-Gulose [outside] <=> H+ [inside] + L-Gulose [inside] (rxn29634; gapfilling)
H+ [outside] + D-Erythrulose [outside] <=> H+ [inside] + D-Erythrulose [inside] (rxn29635; gapfilling)
H+ [outside] + alpha-D-talose [outside] <=> H+ [inside] + alpha-D-talose [inside] (rxn29636; gapfilling)
H+ [outside] + D-Lyxulose [outside] <=> H+ [inside] + D-Lyxulose [inside] (rxn29637; gapfilling)
H+ [outside] + D-Erythrose [outside] <=> H+ [inside] + D-Erythrose [inside] (rxn29638; gapfilling)
H+ [outside] + L-Erythrulose [outside] <=> H+ [inside] + L-Erythrulose [inside] (rxn29639; gapfilling)
H+ [outside] + beta-D-Glucose [outside] <=> H+ [inside] + beta-D-Glucose [inside] (rxn29641; gapfilling)
H+ [outside] + D-Glyceraldehyde [outside] <=> H+ [inside] + D-Glyceraldehyde [inside] (rxn29642; gapfilling)
H+ [outside] + D-Gulose [outside] <=> H+ [inside] + D-Gulose [inside] (rxn29643; gapfilling)
H+ [outside] + D-Idose [outside] <=> H+ [inside] + D-Idose [inside] (rxn29644; gapfilling)
H+ [outside] + kdo2-lipid a [outside] <=> H+ [inside] + kdo2-lipid a [inside] (rxn29646; gapfilling)
H+ [outside] + L-Fuculose [outside] <=> H+ [inside] + L-Fuculose [inside] (rxn29647; gapfilling)
H+ [outside] + L-Ribulose [outside] <=> H+ [inside] + L-Ribulose [inside] (rxn29649; gapfilling)
H+ [outside] + L-Sorbosone [outside] <=> H+ [inside] + L-Sorbosone [inside] (rxn29650; gapfilling)
H+ [outside] + C11476 [outside] <=> H+ [inside] + C11476 [inside] (rxn29651; gapfilling)
H+ [outside] + linear alpha-glucan [outside] <=> H+ [inside] + linear alpha-glucan [inside] (rxn29653; gapfilling)
H+ [outside] + D-Lyxose [outside] <=> H+ [inside] + D-Lyxose [inside] (rxn29654; gapfilling)
H+ [outside] + Maltose [outside] <=> H+ [inside] + Maltose [inside] (rxn29655; gapfilling)
H+ [outside] + Maltotetraose [outside] <=> H+ [inside] + Maltotetraose [inside] (rxn29656; gapfilling)
H+ [outside] + N-Acetyl-alpha-D-glucosamine 1-phosphate [outside] <=> H+ [inside] + N-Acetyl-alpha-D-glucosamine 1-phosphate [inside] (rxn29657; gapfilling)
H+ [outside] + N-Acetyl-beta-D-glucosamine [outside] <=> H+ [inside] + N-Acetyl-beta-D-glucosamine [inside] (rxn29658; gapfilling)
H+ [outside] + N-acetyl-beta-D-mannosamine [outside] <=> H+ [inside] + N-acetyl-beta-D-mannosamine [inside] (rxn29659; gapfilling)
H+ [outside] + N-Acetylmuramate [outside] <=> H+ [inside] + N-Acetylmuramate [inside] (rxn29661; gapfilling)
H+ [outside] + alpha-L-Rhamnose [outside] <=> H+ [inside] + alpha-L-Rhamnose [inside] (rxn29662; gapfilling)
H+ [outside] + L-Rhamnulose [outside] <=> H+ [inside] + L-Rhamnulose [inside] (rxn29663; gapfilling)
H+ [outside] + D-erythro-pentulose [outside] <=> H+ [inside] + D-erythro-pentulose [inside] (rxn29664; gapfilling)
H+ [outside] + Volemulose [outside] <=> H+ [inside] + Volemulose [inside] (rxn29665; gapfilling)
H+ [outside] + butane, 2,3,4-trihydroxy-, (R*,S*)- [outside] <=> H+ [inside] + butane, 2,3,4-trihydroxy-, (R*,S*)- [inside] (rxn29666; gapfilling)
H+ [outside] + Amino-Acids-20 [outside] <=> H+ [inside] + Amino-Acids-20 [inside] (rxn29668; gapfilling)
Cations [outside] <=> Cations [inside] (rxn29669; gapfilling)
Mn2+ [outside] <=> Mn2+ [inside] (rxn29671; gapfilling)
Trimethylsulfonium [outside] <=> Trimethylsulfonium [inside] (rxn29672; gapfilling)
H+ [outside] + OLIGOPEPTIDES [outside] <=> H+ [inside] + OLIGOPEPTIDES [inside] (rxn29673; gapfilling)
Hemes [outside] <=> Hemes [inside] (rxn29726; gapfilling)
Siroheme [outside] <=> Siroheme [inside] (rxn29728; gapfilling)
Tetracycline [inside] + Antibiotics [outside] <=> Tetracycline [outside] + Antibiotics [inside] (rxn29729; gapfilling)
Anions [outside] <=> Anions [inside] (rxn29731; gapfilling)
H2S [outside] <=> H2S [inside] (rxn29732; gapfilling)
GTP [outside] + H+ [inside] <=> GTP [inside] + H+ [outside] (rxn29736; gapfilling)
Phospholipids [outside] <=> Phospholipids [inside] (rxn29737; gapfilling)
H2O [inside] + ATP [inside] + Carbohydrates [outside] <=> ADP [inside] + Phosphate [inside] + H+ [inside] + Carbohydrates [inside] (rxn29738; gapfilling)
H2O [inside] + ATP [inside] + 4-amino-4-deoxy-L-arabinose [outside] => ADP [inside] + Phosphate [inside] + H+ [inside] + 4-amino-4-deoxy-L-arabinose [inside] (rxn29740; gapfilling)
H2O [inside] + ATP [inside] + Levan n [outside] => ADP [inside] + Phosphate [inside] + H+ [inside] + Levan n [inside] (rxn29741; gapfilling)
H2O [inside] + ATP [inside] + 6G-kestotriose [outside] => ADP [inside] + Phosphate [inside] + H+ [inside] + 6G-kestotriose [inside] (rxn29742; gapfilling)
H2O [inside] + ATP [inside] + D-Apiose [outside] => ADP [inside] + Phosphate [inside] + H+ [inside] + D-Apiose [inside] (rxn29743; gapfilling)
H2O [inside] + ATP [inside] + 1,6-kestotetraose [outside] => ADP [inside] + Phosphate [inside] + H+ [inside] + 1,6-kestotetraose [inside] (rxn29744; gapfilling)
H2O [inside] + ATP [inside] + maltose-6-phosphate [outside] => ADP [inside] + Phosphate [inside] + H+ [inside] + maltose-6-phosphate [inside] (rxn29746; gapfilling)
H2O [inside] + ATP [inside] + 6G,6-kestotetraose [outside] => ADP [inside] + Phosphate [inside] + H+ [inside] + 6G,6-kestotetraose [inside] (rxn29747; gapfilling)
H2O [inside] + ATP [inside] + D-Lyxitol [outside] => ADP [inside] + Phosphate [inside] + H+ [inside] + D-Lyxitol [inside] (rxn29748; gapfilling)
H2O [inside] + ATP [inside] + D-Iditol [outside] => ADP [inside] + Phosphate [inside] + H+ [inside] + D-Iditol [inside] (rxn29749; gapfilling)
H2O [inside] + ATP [inside] + D-Mannosamine [outside] => ADP [inside] + Phosphate [inside] + H+ [inside] + D-Mannosamine [inside] (rxn29750; gapfilling)
H2O [inside] + ATP [inside] + L-Iditol [outside] => ADP [inside] + Phosphate [inside] + H+ [inside] + L-Iditol [inside] (rxn29751; gapfilling)
H2O [inside] + ATP [inside] + Betadex [outside] => ADP [inside] + Phosphate [inside] + H+ [inside] + Betadex [inside] (rxn29752; gapfilling)
H2O [inside] + ATP [inside] + a-cyclodextrin [outside] => ADP [inside] + Phosphate [inside] + H+ [inside] + a-cyclodextrin [inside] (rxn29753; gapfilling)
H2O [inside] + ATP [inside] + cyclooctaamylose [outside] => ADP [inside] + Phosphate [inside] + H+ [inside] + cyclooctaamylose [inside] (rxn29754; gapfilling)
H2O [inside] + ATP [inside] + L-sorbosone 1,4-lactone [outside] => ADP [inside] + Phosphate [inside] + H+ [inside] + L-sorbosone 1,4-lactone [inside] (rxn29756; gapfilling)
H2O [inside] + ATP [inside] + L-sorbosone 2,6-lactone [outside] => ADP [inside] + Phosphate [inside] + H+ [inside] + L-sorbosone 2,6-lactone [inside] (rxn29757; gapfilling)
H2O [inside] + ATP [inside] + D-perosamine [outside] => ADP [inside] + Phosphate [inside] + H+ [inside] + D-perosamine [inside] (rxn29758; gapfilling)
H2O [inside] + ATP [inside] + 1,5-Anhydro-D-mannitol [outside] => ADP [inside] + Phosphate [inside] + H+ [inside] + 1,5-Anhydro-D-mannitol [inside] (rxn29759; gapfilling)
H2O [inside] + ATP [inside] + 6,6-kestotetraose [outside] => ADP [inside] + Phosphate [inside] + H+ [inside] + 6,6-kestotetraose [inside] (rxn29760; gapfilling)
H2O [inside] + ATP [inside] + Glcp-alpha-octyl [outside] => ADP [inside] + Phosphate [inside] + H+ [inside] + Glcp-alpha-octyl [inside] (rxn29761; gapfilling)
H2O [inside] + ATP [inside] + Galf-beta-1,6-Glcp-alpha-octyl [outside] => ADP [inside] + Phosphate [inside] + H+ [inside] + Galf-beta-1,6-Glcp-alpha-octyl [inside] (rxn29762; gapfilling)
H2O [inside] + ATP [inside] + Manp-alpha-octyl [outside] => ADP [inside] + Phosphate [inside] + H+ [inside] + Manp-alpha-octyl [inside] (rxn29763; gapfilling)
H2O [inside] + ATP [inside] + Galp-alpha-octyl [outside] => ADP [inside] + Phosphate [inside] + H+ [inside] + Galp-alpha-octyl [inside] (rxn29764; gapfilling)
H2O [inside] + ATP [inside] + GlcNAcp-alpha-octyl [outside] => ADP [inside] + Phosphate [inside] + H+ [inside] + GlcNAcp-alpha-octyl [inside] (rxn29765; gapfilling)
H2O [inside] + ATP [inside] + L-rhamnitol [outside] => ADP [inside] + Phosphate [inside] + H+ [inside] + L-rhamnitol [inside] (rxn29766; gapfilling)
H2O [inside] + ATP [inside] + Phycite [outside] => ADP [inside] + Phosphate [inside] + H+ [inside] + Phycite [inside] (rxn29767; gapfilling)
H2O [inside] + ATP [inside] + Dulcose [outside] => ADP [inside] + Phosphate [inside] + H+ [inside] + Dulcose [inside] (rxn29768; gapfilling)
H2O [inside] + ATP [inside] + Glycerol [outside] => ADP [inside] + Phosphate [inside] + H+ [inside] + Glycerol [inside] (rxn29769; gapfilling)
H2O [inside] + ATP [inside] + kdo2-lipid a [outside] => ADP [inside] + Phosphate [inside] + H+ [inside] + kdo2-lipid a [inside] (rxn29771; gapfilling)
H2O [inside] + ATP [inside] + L-Lyxitol [outside] => ADP [inside] + Phosphate [inside] + H+ [inside] + L-Lyxitol [inside] (rxn29772; gapfilling)
H2O [inside] + ATP [inside] + L-Sorbosone [outside] => ADP [inside] + Phosphate [inside] + H+ [inside] + L-Sorbosone [inside] (rxn29773; gapfilling)
H2O [inside] + ATP [inside] + linear alpha-glucan [outside] => ADP [inside] + Phosphate [inside] + H+ [inside] + linear alpha-glucan [inside] (rxn29774; gapfilling)
H2O [inside] + ATP [inside] + Neu5Ac [outside] => ADP [inside] + Phosphate [inside] + H+ [inside] + Neu5Ac [inside] (rxn29775; gapfilling)
H2O [inside] + ATP [inside] + Ribitol [outside] => ADP [inside] + Phosphate [inside] + H+ [inside] + Ribitol [inside] (rxn29777; gapfilling)
H2O [inside] + ATP [inside] + D-erythro-pentulose [outside] => ADP [inside] + Phosphate [inside] + H+ [inside] + D-erythro-pentulose [inside] (rxn29778; gapfilling)
H2O [inside] + ATP [inside] + Sorbitol [outside] => ADP [inside] + Phosphate [inside] + H+ [inside] + Sorbitol [inside] (rxn29779; gapfilling)
H2O [inside] + ATP [inside] + Xylitol [outside] => ADP [inside] + Phosphate [inside] + H+ [inside] + Xylitol [inside] (rxn29780; gapfilling)
deltaH [outside] <=> deltaH [inside] (rxn29781; gapfilling)
Arsenite [outside] <=> Arsenite [inside] (rxn29782; gapfilling)
FAD [outside] <=> FAD [inside] (rxn29783; gapfilling)
H+ [outside] + Hemes [outside] <=> H+ [inside] + Hemes [inside] (rxn29786; gapfilling)
Heme [outside] + H+ [outside] <=> Heme [inside] + H+ [inside] (rxn29788; gapfilling)
H+ [outside] + Siroheme [outside] <=> H+ [inside] + Siroheme [inside] (rxn29789; gapfilling)
H+ [outside] + Carbohydrates [outside] <=> H+ [inside] + Carbohydrates [inside] (rxn29790; gapfilling)
Na+ [outside] + Groups [outside] <=> Na+ [inside] + Groups [inside] (rxn29792; gapfilling)
Ca2+ [outside] + H+ [outside] <=> Ca2+ [inside] + H+ [inside] (rxn29824; gapfilling)
H+ [inside] + Polysaccharides [outside] <=> H+ [outside] + Polysaccharides [inside] (rxn29825; gapfilling)
H+ [inside] + Levan n [outside] <=> H+ [outside] + Levan n [inside] (rxn29827; gapfilling)
H+ [inside] + 6G-kestotriose [outside] <=> H+ [outside] + 6G-kestotriose [inside] (rxn29828; gapfilling)
H+ [inside] + 1,6-kestotetraose [outside] <=> H+ [outside] + 1,6-kestotetraose [inside] (rxn29829; gapfilling)
H+ [inside] + Chitobiose [outside] <=> H+ [outside] + Chitobiose [inside] (rxn29830; gapfilling)
H+ [inside] + trigalacturonate [outside] <=> H+ [outside] + trigalacturonate [inside] (rxn29832; gapfilling)
H+ [inside] + 6G,6-kestotetraose [outside] <=> H+ [outside] + 6G,6-kestotetraose [inside] (rxn29833; gapfilling)
H+ [inside] + Betadex [outside] <=> H+ [outside] + Betadex [inside] (rxn29834; gapfilling)
H+ [inside] + a-cyclodextrin [outside] <=> H+ [outside] + a-cyclodextrin [inside] (rxn29835; gapfilling)
H+ [inside] + cyclooctaamylose [outside] <=> H+ [outside] + cyclooctaamylose [inside] (rxn29836; gapfilling)
H+ [inside] + agarotetraose [outside] <=> H+ [outside] + agarotetraose [inside] (rxn29838; gapfilling)
H+ [inside] + 6,6-kestotetraose [outside] <=> H+ [outside] + 6,6-kestotetraose [inside] (rxn29839; gapfilling)
H+ [inside] + Glcp-alpha-octyl [outside] <=> H+ [outside] + Glcp-alpha-octyl [inside] (rxn29840; gapfilling)
H+ [inside] + Galf-beta-1,6-Glcp-alpha-octyl [outside] <=> H+ [outside] + Galf-beta-1,6-Glcp-alpha-octyl [inside] (rxn29841; gapfilling)
H+ [inside] + Manp-alpha-octyl [outside] <=> H+ [outside] + Manp-alpha-octyl [inside] (rxn29842; gapfilling)
H+ [inside] + Galp-alpha-octyl [outside] <=> H+ [outside] + Galp-alpha-octyl [inside] (rxn29843; gapfilling)